Pathway figure: Major signaling pathways for type I IFN gene transcription
Paper: Production of type I interferons. Carine Asselin-Paturel, et al. J Exp Med. 2005 Aug 15;202(4):461-465. PMC2212850, F2
Text mining of the figure suggests these Homo sapiens genes: TLR9, TLR7, TLR3, TLR4, MYD88, TRAF6, TBK1, IRF5, IRF3, TNF

Caption: Major signaling pathways for type I IFN gene transcription. TLR7 and TLR9 are highly expressed on pDCs and, depending on the chemical properties and formulation of the ligands used and on the cell type, activate signaling pathways involving either IRF-7 or IRF-5 and NF-κB. The IRF-7 pathway preferentially induces transcription of the type I IFN gene family and it is activated when the TLR–MyD88–IRAK–IRF-7 complex is retained in the endosomal compartment, as observed in pDCs treated with type A CpG ODNs. Other receptors able to induce production of type I IFN are TLR3 and TLR4 signaling through the adaptor molecule TRIF and the kinase TBK-1. TLR4, in addition to TRIF, also utilizes the adaptors TRAM, MyD88, and TIRAP (not shown in the figure). The cytoplasmic dsRNA receptor RIG-I also utilizes TBK-1. IRF-7 is required for optimal production of type I IFN induced by all these receptors, whereas IRF-3 is essential only for the response to TLR3 or TLR4. A positive feedback mechanism for IFN production involves the de novo synthesis of IRF-7 and IRF-8 in response to type I IFNs that amplify the transcription of all the genes of the type I IFN family.
